Lipoprotein biosynthesis (signal peptide cleavage) in Listeria monocytogenes serovar 1/2a (strain ATCC BAA-679 / EGD-e)

Class: Protein modification

Member: Lipoprotein signal peptidase, gene lspA (lmo1844), UniProt Q8Y656, EC 3.4.23.36
  Release of signal peptides from bacterial membrane prolipoproteins. Hydrolyzes -Xaa-Yaa-Zaa-|-(S,diacylglyceryl)Cys-, in which Xaa is hydrophobic (preferably Leu), and Yaa (Ala or Ser) and Zaa (Gly or Ala) have small, neutral side chains.
  Location: Cell membrane; Multi-pass membrane protein
  Function: This protein specifically catalyzes the removal of signal peptides from prolipoproteins.
  Evidence for the pathway: by sequence model
